MNXR150185: L-seryl-tRNA(Sec) kinase

Reaction: 3 H(+) (MNXM1) + ATP (MNXM3) + Ser-tRNA(Sec) polyanion (MNXM90476) = ADP (MNXM40333) + O-Phosphoseryl-tRNA(Sec) (MNXM733806)
Mass and charge balanced.
EC numbers: 2.7.1.164 (O-phosphoseryl-tRNA(Sec) kinase)

The same reaction in each source database:
- KEGG R08223 (L-seryl-tRNA(Sec) kinase): L-Seryl-tRNA(Sec) + ATP <=> O-Phosphoseryl-tRNA(Sec) + ADP
